Organism: Caenorhabditis elegans

Steps, following the curated links (steps without a link are placed after those that make their inputs):

(1) Phosphorylation reaction
Inputs: PIP2
Outputs: PIP3
Compartment: plasma membrane (intrinsic to internal side of plasmamembrane)
Enzyme or catalyst: AGE-1 [extrinsic component of cytoplasmic side of plasma membrane]
Where:
  PIP2 = 1-phosphatidyl-1D-myo-inositol 4,5-bisphosphate
  PIP3 = 1-phosphatidyl-1D-myo-inositol 3,4,5-trisphosphate
PMID: 17988211, 19159343
Next: step 2, step 3

(2) Binding
Inputs: PIP3 [plasma membrane (intrinsic to internal side of plasmamembrane)] + Akt/SGK-1 (akt-1) [cytosol]
Outputs: PIP3:Akt/SGK-1 {form 1} [plasma membrane]
Where:
  PIP3:Akt/SGK-1 {form 1} = complex of PIP3, Akt/SGK-1 (akt-1)
PMID: 18226095, 16839734, 19159343
Next: step 4

(3) Binding
Inputs: PIP3 [plasma membrane (intrinsic to internal side of plasmamembrane)] + PDK1 (pdk-1) [cytosol]
Outputs: PIP3:PDK1 {form 2} [plasma membrane]
Where:
  PIP3:PDK1 {form 2} = complex of PDK1 (pdk-1), PIP3
PMID: 17364197, 18226095, 16839734, 19159343
Next: step 4

(4) Phosphorylation reaction
Inputs: Akt/SGK-1 (akt-1)
Outputs: Akt/SGK-1_p (akt-1) {phosphorylated}
Compartment: extrinsic component of cytoplasmic side of plasma membrane
Enzyme or catalyst: PDK1 (pdk-1)
PMID: 17364197, 16839734, 19159343

(5) Phosphorylation reaction
Inputs: PIP2
Outputs: PIP3
Compartment: plasma membrane (intrinsic to internal side of plasmamembrane)
Enzyme or catalyst: AGE-1 [extrinsic component of cytoplasmic side of plasma membrane]
PMID: 19159343

Members (3): age-1, akt-1, pdk-1

Pathway: AKT(PKB) activation signaling ( Insulin receptor signaling (C. elegans) )
INOH (Pathway Commons 12) MI0033982

PMID: 16839734, 19159343